10-deoxymethymycin,reduced ferredoxin:oxygen oxidoreductase (novamethymycin-forming)
KEGG reaction R10628

Equation
10-Deoxymethymycin + 4 Reduced ferredoxin + 4 H+ + 2 Oxygen <=> Novamethymycin + 4 Oxidized ferredoxin + 2 H2O

Compounds
* H2O (C00001, H2O)
* Oxygen (C00007, O2)
* H+ (C00080, H)
* Reduced ferredoxin (C00138)
* Oxidized ferredoxin (C00139)
* 10-Deoxymethymycin (C11994, C25H43NO6)
* Novamethymycin (C20741, C25H43NO8)

Substrate-product pairs
* 10-Deoxymethymycin / Novamethymycin (RC03213)

Pathways
* Biosynthesis of 12-, 14- and 16-membered macrolides (map00522)
* Biosynthesis of secondary metabolites (map01110)

Enzymes
* pikromycin synthase (EC 1.14.15.33)
* Transferred to 1.14.15.33 (EC 1.14.13.185)

Orthologs
* pikromycin synthase (pikC, CYP107L, K16006)

Cross-references
* RHEA: 40550
